Organism: Homo sapiens

Regulation collected from pathway and interaction resources:
ATM (Serine-protein kinase ATM) acts on [this gene product] [SPIKE; PMID 17525332]
ATR (Serine/threonine-protein kinase ATR) acts on [this gene product] [SPIKE; PMID 18077418]
MYC (Myc proto-oncogene protein) activates [this gene product] [SPIKE; PMID 17093053]
Signalling regulators without a cited paper, each activates [this gene product]: BCHE [Wang]
AR (Androgen receptor) regulates transcription of [this gene product] [HTRIdb; PMID 20610535]
E2F4 (Transcription factor E2F4) regulates transcription of [this gene product] [HTRIdb, PAZAR, ReMap, DoRothEA confidence B; PMID 17531812]
FOXP3 (Forkhead box protein P3) regulates transcription of [this gene product] [HTRIdb; PMID 20554955]
hsa-miR-129 targets the mRNA of [this gene product] [miRTarBase; PMID 31933971]
hsa-miR-382-3p targets the mRNA of [this gene product] [miRTarBase; PMID 35720620]
Binding partners, no direction known: SUMO1 [HINT, Lit-BM-17; PMID 12924945, 15660128, 20164921, 33631934, 35271311]; SUMO2 [HINT, HPRD; PMID 32786267, 35271311, 16620772]; SUMO3 [HPRD, SPIKE; PMID 12924945, 17353931]; UBA2 [BioGRID, DIP, HINT, HPRD, InnateDB, IntAct, Lit-BM-17, SPIKE; PMID 10187858, 20164921, 10217437, 12941704, 15546615, 15660128, 17353931, 23601649, 26496610, 30514846, 33631934, 33961781, 35271311, 9920803, 21120624, 16189514, 28514442, 31515488]; UBE2I [HINT, InnateDB, IntAct, SPIKE; PMID 12641448, 15229330, 17353931, 19250909, 23601649, 25412743, 26496610, 33961781, 35271311, 12764129]

Intercellular roles and location: intracellular

Target: SAE1
Identifier: Q9UBE0
Protein name: SUMO-activating enzyme subunit 1